MNXR102995: Phospholipase A2 (phosphatidate, n-C18:1) (periplasm)

Reaction: (9Z)-octadecenoate (MNXM1364393) + 2 H(+) (MNXM1) + 1-(11E-octadecenoyl)-sn-glycero-3-phosphate (MNXM732145) = 1,2-dioctadec-11-enoyl-sn-glycerol 3-phosphate (MNXM90511) + H2O (WATER)
Mass and charge balanced.
Compounds:
- (9Z)-octadecenoate (MNXM1364393; chebi:30823), C18H33O2, charge -1, SMILES CCCCCCCC/C=C\CCCCCCCC(=O)[O-]
- H(+) (MNXM1; mnx:PROTON), H, charge 1, SMILES [H+]
- 1-(11E-octadecenoyl)-sn-glycero-3-phosphate (MNXM732145; slm:000020617), C21H39O7P, charge -2, SMILES CCCCCC/C=C/CCCCCCCCCC(=O)OC[C@@H](O)COP(=O)([O-])[O-]
- 1,2-dioctadec-11-enoyl-sn-glycerol 3-phosphate (MNXM90511; biggM:pa181), C39H72O8P, charge -1, SMILES CCCCCCC=CCCCCCCCCCC(=O)OCC(COP(=O)([O-])O)OC(=O)CCCCCCCCCC=CCCCCCC
- H2O (WATER; mnx:WATER), H2O, charge 0, SMILES [H]O[H]

The same reaction in each source database:
- BiGG PLIPA2A181pp (Phospholipase A2 (phosphatidate, n-C18:1) (periplasm)): 1-octadec-11-enoyl-sn-glycerol 3-phosphate + H+ + Octadecenoate (n-C18:1) = H2O H2O + 1,2-dioctadec-11-enoyl-sn-glycerol 3-phosphate
